RHEA:62504: 3-amino-5-hydroxybenzoate--[acyl-carrier protein] ligase

Enzyme classification: EC 6.2.1.74, 3-amino-5-hydroxybenzoate--[acyl-carrier protein] ligase
Equation: 3-amino-5-hydroxybenzoate + holo-[aryl-carrier protein] + ATP = 3-amino-5-hydroxybenzoyl-[aryl-carrier protein] + AMP + diphosphate
Participants:
- 3-amino-5-hydroxybenzoate: CHEBI:71959; formula C7H6NO3, charge -1; SMILES Nc1cc(O)cc(C(=O)[O-])c1
- holo-[aryl-carrier protein]: GENERIC:15903; reactive part O-(pantetheine-4'-phosphoryl)-L-serine residue (CHEBI:64479)
- ATP [ATP(4−)]: CHEBI:30616; formula C10H12N5O13P3, charge -4; SMILES Nc1ncnc2c1ncn2[C@@H]1O[C@H](COP(=O)([O-])OP(=O)([O-])OP(=O)([O-])[O-])[C@@H](O)[C@H]1O
- 3-amino-5-hydroxybenzoyl-[aryl-carrier protein]: GENERIC:15942; reactive part O-[S-(3-hydroxy-5-benzoyl)pantetheine-4'-phosphoryl]serine residue (CHEBI:144967)
- AMP [adenosine 5'-monophosphate(2−)]: CHEBI:456215; formula C10H12N5O7P, charge -2; SMILES Nc1ncnc2c1ncn2[C@@H]1O[C@H](COP(=O)([O-])[O-])[C@@H](O)[C@H]1O
- diphosphate [diphosphate(3−)]: CHEBI:33019; formula HO7P2, charge -3; SMILES O=P([O-])([O-])OP(=O)([O-])O
Reaction SMILES (left to right): NC1=CC(C(=O)[O-])=CC(O)=C1.*N[C@@H](COP(=O)([O-])OCC(C)(C)[C@@H](O)C(=O)NCCC(=O)NCCS)C(*)=O.NC1=NC=NC2=C1N=CN2[C@@H]1O[C@H](COP(=O)([O-])OP(=O)([O-])OP(=O)([O-])[O-])[C@@H](O)[C@H]1O>>*N[C@@H](COP(=O)([O-])OCC(C)(C)[C@@H](O)C(=O)NCCC(=O)NCCSC(=O)C1=CC(O)=CC(N)=C1)C(*)=O.NC1=NC=NC2=C1N=CN2[C@@H]1O[C@H](COP(=O)([O-])[O-])[C@@H](O)[C@H]1O.O=P([O-])([O-])OP(=O)([O-])O
Status: approved, chemically balanced.
Cross-references: MetaCyc RXN-20268; MetaCyc RXN-20273; MetaCyc RXN-20291; MetaCyc RXN-20309; MetaCyc RXN-20315; MetaCyc RXN-20329; MetaCyc RXN-9593; KEGG R12789

Literature: PMID:14599196, PMID:19161340, PMID:11955082, PMID:11352749
